Kinetic measurements of one enzymatic reaction
Rattus norvegicus: alcohol dehydrogenase (NADP+) (EC 1.1.1.2).
  reverse direction; pH 6.5, 25 °C; Km(Mevaldate) 0.00026 M, concentration(Mevaldate) 0.0002 to 0.001 M, concentration(NADPH) 0.0002 M
  reverse direction; pH 6.5, 25 °C; concentration(NADPH) 1e-05 to 0.0001 M, Km(NADPH) 9e-06 M, concentration(Mevaldate) 0.005 M
Sus scrofa: mevaldate reductase (EC 1.1.1.32). Source: Reduction of mevaldic acid to mevalonic acid by a partially purified enzyme from liver (PMID 13747804).
  reverse direction; tissue liver; rate law Michaelis-Menten; pH 6, 25 °C; Km(NADPH) 9e-05 M, concentration(Mevaldate) 0.007 M

Reaction: NADP+ + (R)-Mevalonate <-> H+ + NADPH + Mevaldate (SABIO-RK)